A drug

Properties
- Formula: C17H35N5O6. 2H2SO4
- Exact mass: 601.1935
- Mol weight: 601.65

Efficacy
- Antibacterial, Protein biosynthesis inhibitor

Targets
- 30S ribosomal subunit

Pathways of the targets
- Ribosome (ko03010)

Class
- Antibacterial
- DG01447  Aminoglycoside antibiotic

This drug is Astromicin sulfate (JAN/USAN).
KEGG drug D01881
Also called: Fortimicin (TN)

Classification
- Drug groups > Antibacterial > DG01447  Aminoglycoside antibiotic > DG01200  Astromicin
- Antimicrobials > Antibacterials > Protein biosynthesis inhibitor > Aminoglycoside

Comment
- Chemical structure group: DG01200

Cross-references
- CAS: 72275-67-3
- PubChem: 7848943
- LigandBox: D01881
- NIKKAJI: J364.884B
